Organism: Bacillus cereus (strain AH820)

Sub-pathway: (S)-tetrahydrodipicolinate from L-aspartate
Step 4 of 4: 4-hydroxy-tetrahydrodipicolinate reductase, gene dapB (BCAH820_1626), UniProt B7JH17, EC 1.17.1.8
  (S)-2,3,4,5-tetrahydrodipicolinate + NAD(+) + H2O = (2S,4S)-4-hydroxy-2,3,4,5-tetrahydrodipicolinate + NADH + H(+) [RHEA:35323]
  (S)-2,3,4,5-tetrahydrodipicolinate + NADP(+) + H2O = (2S,4S)-4-hydroxy-2,3,4,5-tetrahydrodipicolinate + NADPH + H(+) [RHEA:35331]
  Location: Cytoplasm
  Function: Catalyzes the conversion of 4-hydroxy-tetrahydrodipicolinate (HTPA) to tetrahydrodipicolinate.
  Evidence for the pathway: by sequence model

Sub-pathway: LL-2,6-diaminopimelate from (S)-tetrahydrodipicolinate (acetylase route)
Step 1 of 3: 2,3,4,5-tetrahydropyridine-2,6-dicarboxylate N-acetyltransferase, gene dapH (BCAH820_3996), UniProt B7JKV5, EC 2.3.1.89
  (S)-2,3,4,5-tetrahydrodipicolinate + acetyl-CoA + H2O = L-2-acetamido-6-oxoheptanedioate + CoA [RHEA:13085]
  Evidence for the pathway: by sequence model
Step 3 of 3: N-acetyldiaminopimelate deacetylase, gene BCAH820_3995, UniProt B7JKV4, EC 3.5.1.47
  N-acetyl-(2S,6S)-2,6-diaminopimelate + H2O = (2S,6S)-2,6-diaminopimelate + acetate [RHEA:20405]
  Function: Catalyzes the conversion of N-acetyl-diaminopimelate to diaminopimelate and acetate.
  Evidence for the pathway: by sequence model

Sub-pathway: DL-2,6-diaminopimelate from LL-2,6-diaminopimelate
Step 1 of 1: Diaminopimelate epimerase, gene dapF (BCAH820_5045), UniProt B7JDJ2, EC 5.1.1.7
  (2S,6S)-2,6-diaminopimelate = meso-2,6-diaminopimelate [RHEA:15393]
  Location: Cytoplasm
  Function: Catalyzes the stereoinversion of LL-2,6-diaminopimelate (L,L-DAP) to meso-diaminopimelate (meso-DAP), a precursor of L-lysine and an essential component of the bacterial peptidoglycan.
  Evidence for the pathway: by sequence model

Pathway: L-lysine biosynthesis via DAP pathway (amino-acid biosynthesis) in Bacillus cereus (strain AH820).
